Caption: Proposed schematic outlining the mechanism by which elevated RANTES-induced CCR5 activation stimulates adipocyte differentiation via the ERK1/2-dependent pathway. Abbreviations: PPARγ, peroxisome proliferator-activated receptor γ; C/EBPs, CCAAT/enhancer-binding proteins; ERK1/2, extracellular regulated kinase 1/2
Paper: C-C chemokine receptor type 5 activation stimulates adipocyte differentiation through ERK-dependent pathway. Luen-Kui Chen, et al. Int J Med Sci. 2025;22(14). PMC12434692, F8
Pathway figure: Proposed schematic outlining the mechanism by which elevated RANTES-induced CCR5 activation stimulates adipocyte differentiation via the ERK1/2-dependent pathway
